ibufenac
Homo sapiens, Comparative Toxicogenomics Database, MeSH C100118

Ibufenac metabolite results in increased expression of mRNA:
- CXCL8 (PMID 26528891)

Effects on cell and tissue processes:
- ibufenac metabolite results in increased protein modification process, in Microsomes, Liver (PMID 26528891)
